Drug group: Dihydrocodeine
KEGG drug group DG00814

Class:
Neuropsychiatric agent
DG01564  Opioid receptor agonist
DG01563  mu-Opioid receptor agonist
Analgesic
DG01984  Opioid analgesics
Metabolizing enzyme substrate
DG01644  CYP2D6 substrate
DG01633  CYP3A/CYP3A4 substrate
DG02913  CYP3A4 substrate
DG02924  UGT substrate
DG03189  UGT2B4 substrate
DG03190  UGT2B7 substrate

Members:
D07831  Dihydrocodeine (INN)
D01481  Dihydrocodeine phosphate (JP19)  <JP>
D03825  Dihydrocodeine bitartrate (USP)
D07832  Dihydrocodeine thiocyanate

Comment:
ATC code: N02AA08
